Curated lipid reactions of one Homo sapiens enzyme (SwissLipids):

1. Ganglioside GM1b (d18:1) + CMP-N-acetyl-beta-neuraminate => Ganglioside GD1a alpha (d18:1) + CMP(2-) + H+ (RHEA:41969)
2. CMP-N-acetyl-beta-neuraminate + alpha-N-acetylneuraminosyl-(2->3)-beta-D-galactosyl-(1->3)-N-acetyl-beta-D-glucosaminyl-(1->3)-beta-D-galactosyl-(1->4)-beta-D-glucosyl-(11')-N-acyl-sphing-4-enine => alpha-N-acetylneuraminosyl-(2->3)-beta-D-galactosyl-(1->3)-[alpha-N-acetylneuraminosyl-(2->6)]-N-acetyl-beta-D-glucosaminyl-(1->3)-beta-D-galactosyl-(1->4)-beta-D-glucosyl-(11')-N-acyl-sphing-4-enine + H+ + CMP(2-) (RHEA:47885)
3. 1 CMP-N-acetyl-beta-neuraminate + 1 an N-acetyl-alpha-neuraminosyl-(2->3)-beta-D-galactosyl-(1->3)-N-acetyl-beta-D-galactosaminyl-(1->3)-alpha-D-galactosyl-(1->4)-beta-D-galactosyl-(1->4)-beta-D-glucosyl-(11')-ceramide => 1 an N-acetyl-alpha-neuraminosyl-(2->3)-beta-D-galactosyl-(1->3)-[N-acetyl-alpha-neuraminosyl-(2->6)]-N-acetyl-beta-D-galactosaminyl-(1->3)-alpha-D-galactosyl-(1->4)-beta-D-galactosyl-(1->4)-beta-D-glucosyl-(11')-ceramide + 1 CMP(2-) + 1 H+ (RHEA:56089)

Together, these records describe ST6GALNAC6 (Alpha-N-acetylgalactosaminide alpha-2,6-sialyltransferase 6, Q969X2), Homo sapiens.